Ortholog: G protein-coupled receptor 62
KEGG ortholog K08415
Symbol: GPR62

Functional classification
* KEGG Orthology (KO) > Brite Hierarchies > Protein families: signaling and cellular processes > G protein-coupled receptors
* G protein-coupled receptors > Rhodopsin family > Others > Orphan GPCRs / unclassified GPCRs

Genes in model organisms
* Homo sapiens (human): GPR62
* Mus musculus (house mouse): Gpr62
* Rattus norvegicus (rat): Gpr62

References
* Lee DK et al. Identification of four novel human G protein-coupled receptors expressed in the brain. Brain Res Mol Brain Res 86:13-22 (2001) doi:10.1016/S0169-328X(00)00242-4
